References for The Entropy-driven Translocation of Disordered Proteins through the Gram-positive Bacterial Cell Wall (EdT) Family (TC 1.O.8)
============================================================

Halladin, D.K., F.E. Ortega, K.M. Ng, M.J. Footer, N.S. Mitić, S.N. Malkov, A. Gopinathan, K.C. Huang, and J.A. Theriot. (2021). Entropy-driven translocation of disordered proteins through the Gram-positive bacterial cell wall. Nat Microbiol 6: 1055-1065.